TRIML1 (Homo sapiens): relations recorded in Comparative Toxicogenomics Database

TRIML1 is affected by N(alpha)-methyl-L-tryptophan [PMID 31054353]; aflatoxin B1 [PMID 22100608]; arsenite(3-) [PMID 23974009]; benzo[a]pyrene [PMID 27901495]; bisphenol A [PMID 31601247]; capsaicin [PMID 36044967]; fulvestrant [PMID 31601247]; paracetamol [PMID 29067470, 30723492]; valproic acid [PMID 29154799].